Bococizumab (USAN/INN)
KEGG drug D10621
Also called: Bococizumab (genetical recombination) (JAN)

Properties:
  Type: Peptide Monoclonal antibody
  Sequence: (Heavy chain) QVQLVQSGAE VKKPGASVKV SCKASGYTFT SYYMHWVRQA PGQGLEWMGE ISPFGGRTNY NEKFKSRVTM TRDTSTSTVY MELSSLRSED TAVYYCARER PLYASDLWGQ GTTVTVSSAS TKGPSVFPLA PCSRSTSEST AALGCLVKDY FPEPVTVSWN SGALTSGVHT FPAVLQSSGL YSLSSVVTVP SSNFGTQTYT CNVDHKPSNT KVDKTVERKC CVECPPCPAP PVAGPSVFLF PPKPKDTLMI SRTPEVTCVV VDVSHEDPEV QFNWYVDGVE VHNAKTKPRE EQFNSTFRVV SVLTVVHQDW LNGKEYKCKV SNKGLPSSIE KTISKTKGQP REPQVYTLPP SREEMTKNQV SLTCLVKGFY PSDIAVEWES NGQPENNYKT TPPMLDSDGS FFLYSKLTVD KSRWQQGNVF SCSVMHEALH NHYTQKSLSL SPGK (Light chain) DIQMTQSPSS LSASVGDRVT ITCRASQGIS SALAWYQQKP GKAPKLLIYS ASYRYTGVPS RFSGSGSGTD FTFTISSLQP EDIATYYCQQ RYSLWRTFGQ GTKLEIKRTV AAPSVFIFPP SDEQLKSGTA SVVCLLNNFY PREAKVQWKV DNALQSGNSQ ESVTEQDSKD STYSLSSTLT LSKADYEKHK VYACEVTHQG LSSPVTKSFN RGEC (Disulfide bridge: H22-H96, H132-L214, H145-H201, H220-H'220, H224-H'224, H227-H'227, H258-H318, H364-H422, H'22-H'96, H'132-L'214, H'145-H'201, H'258-H'318, H'364-H'422, L23-L88, L134-L194, L'23-L'88, L'134-L'194)

Efficacy:
  Antihyperlipidemic, Anti-PCSK9 antibody

Targets:
  PCSK9

Pathways of the targets:
  Cholesterol metabolism (hsa04979)

Class:
  Hypolipidemic agent
  DG01946  Hypolipidemic agent
  DG03128  Anti-PCSK9 antibody and siRNA

Classification:
  Drug groups > Hypolipidemic agent > DG01946  Hypolipidemic agent > DG03128  Anti-PCSK9 antibody and siRNA
  Target-based classification of drugs > Peptidases and inhibitors > Serine peptidases > Subtilisin family > PCSK9

Comment:
  Treatment of dyslipidemia

Cross-references:
  CAS: 1407495-02-6
  PubChem: 254741582
